Category: WTAP complex
Organism: Homo sapiens
Source: HGNC, mainclass

Members (7):
BCLAF1, CBLL1, RBM15, THRAP3, VIRMA, WTAP, ZC3H13